Long non-coding RNAs as the critical regulators of epithelial mesenchymal transition in colorectal tumor cells: an overview
Long non-coding RNAs as the critical regulators of epithelial mesenchymal transition in colorectal tumor cells: an overview. Amir Abbas Hamidi, et al. Cancer Cell Int. 2022;22:71. PMC8832734, F2

Role of lncRNAs in EMT regulation via MAPK and TGFβ signaling pathways in CRC. PVT1 suppressed the growth and metastatic ability of cancer cells via miR-216a-5p sponging that resulted in YBX1 up regulation. SNHG16 regulated CRC cell proliferation, migration, invasion, and EMT via the miR-124-3p/MCP-1 axis. SNHG6 activated TGF-β/Smad signaling by binding UPF1 that increased tumor cell proliferation and metastasis. TUG1 promoted carcinogenesis and EMT in colon cancer by stimulating the P38MAPK/Hsp27 axis. BANCR promoted CRC cell migration by EMT induction through the MEK/ERK pathway. NNT-AS1 regulated tumor cell proliferation and invasion by reducing the activity of MAPK/ERK pathway to suppress EMT. (Created with www.BioRender.com)

Possible Homo sapiens genes, matched automatically to the figure's text: TUG1, PVT1, H19, SNHG16, BANCR, YBX1, NNT-AS1, SNHG6, UPF1
